Curated chemical-gene interactions, Comparative Toxicogenomics Database
Organism: Rattus norvegicus

Interactions in context:
- ADH1 protein results in increased metabolism of the compound (PMID 15551062)
- ADH4 protein results in increased metabolism of the compound (PMID 15551062)

Compound: Ethylene Glycols (MeSH D005026)
